ALPK1: pathway-derived functional interactions
Reactome functional interaction network. Organism: Homo sapiens.

- ALPK1 acts on [catalysis, shared input] RPS27A, UBA52, UBB, UBC.
- ALPK1 acts on [catalysis] UBE2N, UBE2V1.
- ALPK1 acts on and is inhibited (-) by [catalysis, inhibition] CHUK, IKBKB, IKBKG.
- ALPK1 is acted on by [expression control] STAT3.
- ALPK1 is functionally linked, without direction, to [same complex, shared input] MAP3K7, TAB1, TAB2, TAB3, TIFA, TRAF6.
- ALPK1 is inhibited by (-) [inhibition] USP18.